Pathway figure: Genes affected concordantly within the ileum and meta-analysis data sets formed biofunctional clusters of overlapping pathways
Paper: Multi-omics Comparative Analysis Reveals Multiple Layers of Host Signaling Pathway Regulation by the Gut Microbiota. Nathan P. Manes, et al. mSystems. 2017 Sep-Oct;2(5):e00107-17. PMC5655592, F6
Automatic matches of the figure's words to Homo sapiens gene names (unchecked): CTLA4, CD28, CCR5

Caption: Genes affected concordantly within the ileum and meta-analysis data sets formed biofunctional clusters of overlapping pathways. Each node depicts a significantly enriched biological pathway, and each edge depicts overlapping genes that were significantly affected by germ status. Pathways were classified as upregulated if the annotation enrichment was found to be maximally significant by analyzing only the upregulated genes and as downregulated if the annotation enrichment was found to be maximally significant by analyzing only the downregulated genes. (A) The concordant[T,M] network (≥4 overlapping genes per edge) formed three clusters related to cancer (top left), metabolism (top right), and the immune system (top left and bottom center). (B) The concordant[T,P,M] network (with at least one instance of overlapping genes per edge) formed two independent clusters, one composed of downregulated immune system pathways (left) and the other of upregulated metabolic pathways (right).
